TP53RK: pathway-derived functional interactions
Reactome functional interaction network. Organism: Homo sapiens.

TP53RK acts on [catalysis] TP53.
TP53RK is functionally linked, without direction, to [same complex] GON7, LAGE3, OSGEP, TPRKB.